# RINT1
Organism: Homo sapiens
Identifier: Q6NUQ1
Protein name: RAD50-interacting protein 1

Regulation collected from pathway and interaction resources:
RAD50 (DNA repair protein RAD50) activates RINT1 [HPRD, Lit-BM-17, SIGNOR, SPIKE; PMID 11096100, 16600870, 17470549]
UVRAG (UV radiation resistance-associated gene protein) activates RINT1 [IntAct, SIGNOR; PMID 24056303]
Binding partners, no direction known: AIRIM [HuRI, IntAct; PMID 25416956, 32296183]; BNIP3L [HPRD, SPIKE; PMID 16169070, 17145710]; C19orf25 [HINT, HuRI, IntAct; PMID 33961781, 32296183]; CWF19L2 [HuRI, IntAct; PMID 25416956, 32296183]; FAM110A [HuRI, IntAct; PMID 25416956, 32296183]; GFI1B [HPRD, SPIKE; PMID 16713569, 17145710]; RBL2 [HPRD, Lit-BM-17, SPIKE; PMID 16600870, 17470549]; RBM41 [HuRI, IntAct; PMID 25416956, 32296183]; RIBC1 [HuRI, IntAct; PMID 25416956, 31515488, 32296183]; SGF29 [HuRI, IntAct; PMID 25416956, 31515488, 32296183]; SH2D4A [HuRI, IntAct; PMID 25416956, 32296183]; SNW1 [HuRI, IntAct; PMID 25416956, 31515488, 32296183]; SPTBN1 [HPRD, SPIKE; PMID 16169070, 17145710]; TXLNA [HuRI, IntAct; PMID 25416956, 32296183]; XPNPEP1 [HPRD, SPIKE; PMID 16169070, 17145710]; ZW10 [HINT, HPRD, IntAct, Lit-BM-17, SPIKE; PMID 15029241, 20462495, 24056303, 33961781, 15824131, 17145710]

Intercellular roles and location: intracellular